ATXN2 (ataxin 2)
Signalling relations curated in SPIKE. Organism: Homo sapiens.

- Upstream: PRKN inhibits (-) ATXN2 by ubiquitination [Morris 2010, PMID 20418918]
- Interacts with: LCP1 (Y2H) [PMID 16115810, 17145710]; IDH3B (IP) [PMID 16713569]; VHL (Y2H) [PMID 17145710, 17353931]; PLS3 (Y2H) [PMID 16115810, 17145710]; CHGB (IP) [PMID 16169070, 16713569]; GFI1B (IP) [PMID 16713569]; NCOA4 (IP) [PMID 16713569]; BAG6 (IP) [PMID 16713569]; POLR1H (IP) [PMID 16713569]; EGFR [PMID 18602463]; RBFOX1 (Y2H) [PMID 16713569]; ACTN1 (IP) [PMID 16713569]; ATXN1 (IP) [PMID 16713569]; KIFBP (IP) [PMID 16713569]; PABPC1 (Y2H) [PMID 15663938, 17145710]; TDRD7 (IP) [PMID 16713569]; ACTN2 (IP) [PMID 16713569]; SH3GL2 (IP) [PMID 16115810, 16713569]; SH3GL3 (IP) [PMID 16115810, 16713569]